Automatic matches of the figure's words to Homo sapiens gene names (unchecked): PLA2G4A, PLA2G2A, PLA2G5, PTGS2, PTGS1, AKR1C3, PTGES, PTGES2, PTGES3, AKR1C2, AKR1C1, HPGD

Caption: Enzymes involved in PGE2 synthesis and metabolism. Arachidonic acid is cleaved from membrane phospholipids by a phospholipase A2 (PLA2). A cyclooxygenase (PTGS1 or PTGS2) converts arachidonic acid to prostaglandin H2 (PGH2). PGH2 can be converted to PGE2 by a PGE2 synthase (PTGES) or to PGF2α by aldo-keto reductase 1C3 (AKR1C3). PGE2 is metabolized to PGF2α by an enzyme with 9-keto reductase activity (AKR1C1 or AKR1C2). PGE2 is metabolized to 15-keto-PGE2 by prostaglandin dehydrogenase (HPGD). For each conversion, enzyme listed in boldface is the predominant form in the ovulatory follicle. Molecular structures are provided to highlight the conversion made by each enzyme. PGE1, PGE2 and PGE3 are distinguished by the number of double bonds in the molecular structure.
Paper: Novel contraceptive targets to inhibit ovulation: the prostaglandin E2 pathway. Diane M. Duffy. Hum Reprod Update. 2015 Sep;21(5):652-670. PMC4626744, F2
Pathway figure: Enzymes involved in PGE2 synthesis and metabolism
